2-dehydro-3-deoxy-D-gluconate:NADP+ 6-oxidoreductase
KEGG reaction R01543

## Equation
2-Dehydro-3-deoxy-D-gluconate + NADP+ <=> (4S,5S)-4,5-Dihydroxy-2,6-dioxohexanoate + NADPH + H+

## Compounds
- NADPH (C00005, C21H30N7O17P3)
- NADP+ (C00006, C21H29N7O17P3)
- H+ (C00080, H)
- 2-Dehydro-3-deoxy-D-gluconate (C00204, C6H10O6)
- (4S,5S)-4,5-Dihydroxy-2,6-dioxohexanoate (C04471, C6H8O6)

## Substrate-product pairs
- NADPH / NADP+ (RC00001)
- 2-Dehydro-3-deoxy-D-gluconate / (4S,5S)-4,5-Dihydroxy-2,6-dioxohexanoate (RC00099)

## Enzymes
- 2-dehydro-3-deoxy-D-gluconate 6-dehydrogenase (EC 1.1.1.126)

## Cross-references
- RHEA: 15112
